Curated chemical-gene interactions, Comparative Toxicogenomics Database
Organism: Mus musculus

The compound results in increased expression of mRNA:
- Aass, Abca1, Abcb1b, Abhd4, Acad10, Acad12, Acads, Acot11, Acta2, Actn1, Adam9, Adamts1, Adamts9, Adamtsl3, Adamtsl4, Adgre5, Adgrg6, Adgrv1, Adm, Adrb2, Aebp1, Aff1, Agtrap, Ahnak, Ajuba, Akap12, Akr1c14, Alox5, Amot, Amotl1, Amotl2, Angptl2, Anln, Ano3, Antxr2, Anxa1, Anxa2, Anxa3, Anxa5, Apobec1, Apobec3, Apoe, Arap1, Arfip1, Arhgap18, Arhgap31, Arhgef10, Arsi, Aspm, Ass1, Atf3, Atoh8, Atp6v0d2, Atp6v0e, Axl, Bag3, Baz1a, Bbx, Bcam, Bche, Bdkrb2, Birc5, Bmp4, Bmp6, Bmp7, Boc, Brca1, Btg2, Btg3, C1qa, C1qb, C1qc, C1qtnf5, C1qtnf6, C1ra, C3, C3ar1, C5ar1, Cald1, Calhm5, Ca14, Ca5b, Caskin2, Cavin1, Cavin2, Cavin3, Cbr3, Ccdc80, Ccl4, Ccl9, Ccn1, Ccn2, Ccn4, Ccn5, Ccnb2, Ccnd1, Ccnd2, Ccng1, Cd109, Cd151, Cd164, Cd180, Cd248, Cd36, Cd53, Cd63, Cd68, Cd84, Cdc14a, Cdc20, Cdc42bpg, Cdc42ep1, Cdk1, Cdk2, Cdk6, Cdkn1a, Cdkn2b, Cdon, Cebpa, Cebpd, Celsr1, Cemip, Cenpe, Cenpf, Cgnl1, Chst14, Chst3, Ckap2, Cldn2, Clec7a, Clic1, Clic4, Cln5, Cmtm3, Cnn1, Cnn2, Cnn3, Cntf, Cobll1, Col11a1, Col12a1, Col16a1, Col18a1, Col1a1, Col22a1, Col4a1, Col4a5, Col4a6, Col5a1, Col5a2 (PMID 27029645)
- Col5a3, Col8a1, Col8a2, Colec12, Cox6b2, Cpne3, Cpq, Cpt1a, Cpt2, Cpz, Crb2, Creb3l2, Crispld2, Crtap, Cryab, Csf1, Csf1r, Cspg4, Csrnp1, Csrp1, Ctdsp1, Ctnna1, Ctnnal1, Ctss, Ctsz, Cxcl16, Cybb, Cyp1b1, Cyp4f16, Cyp4v3, Cyth4, Daam2, Dab2, Dcxr, Ddias, Ddit4l, Ddo, Ddr1, Ddr2, Dennd2b, Dennd4c, Dhrs3, Dhrs4, Dlk1, Dmrta2, Dnase2a, Dok1, Dpy19l4, Dtx3l, Ebf3, Ecm1, Ect2, Eda2r, Efemp1, Efemp2, Efs, Egfr, Ehd2, Ehd4, Eif2ak2, Elk3, Elovl1, Emp1, Epas1, Epha2, Ephx1, Erap1, Ercc6l, Ereg, Ets1, Eva1b, Evc, Eya1, Ezr, F11r, F2r, F2rl1, F3, F5, Fam111a, Fam114a1, Fam151a, Fam167a, Fam43a, Fam53b, Sack1d, Fas, Fat1, Fbln2, Fbln5, Fbn1, Fcgr3, Fcrl2, Fgfr1, Fgfr2, Fgfr3, Fgfrl1, Fkbp10, Fkbp9, Flna, Flnb, Flnc, Fmod, Fn1, Fosb, Foxc1, Foxj1, Frk, Frmd8, Fstl1, Fyb1, Fzd10, Fzd2, Fzd5, Fzd6, Fzd7, Gadd45b, Gadd45g, Galnt4, Ggta1, Ghr, Gldc, Gli2, Gli3, Glis3, Gltp, Gnpda2, Golim4, Gpc4, Gpnmb, Gpr146, Gpr35, Gprc5a, Gprc5c, Gpx3, Gpx8, Grn, Gsn, Gsta4, Gstm1, Gtse1, Gusb, Gxylt2, Gypc, H2-T10, Hacd4, Hadh, Havcr2, Hbegf, Heg1 (PMID 27029645)
- Hexb, Hk3, Hmga2, Hs3st3b1, Hspb8, Hspg2, Htra1, Hus1, Hyal1, Icam1, Id1, Idh2, Ifi30, Ifitm2, Ifitm3, Igdcc4, Igf2, Igf2bp1, Igfbp2, Igfbp3, Igfbp5, Igfbp7, Igfbpl1, Igtp, Il10rb, Il11ra1, Il6ra, Inka2, Inppl1, Intu, Irf7, Irgm1, Irgm2, Itga1, Itga3, Itga5, Itga6, Itga8, Itgam, Itgav, Itgb1, Itgb2, Itgb5, Itih5, Itm2a, Itpr2, Itprid2, Itprip, Itpripl2, Jam2, Jph2, Kank1, Kank2, Kank4, Kcne5, Kctd11, Kdelr3, Kif11, Kif18a, Kif18b, Kif1c, Kif23, Kifc1, Kirrel1, Klf4, Klhdc7a, Klhdc8a, Knl1, Knstrn, Lama5, Lamb2, Lamc1, Lamp2, Laptm5, Lats2, Lcp1, Ldlrap1, Lgals1, Lgals3, Lgals3bp, Lhfpl2, Lif, Lilrb4a, Lilrb4b, Lima1, Limd1, Lipa, Litaf, Lmod1, Lox, Loxl1, Loxl2, Lpar1, Lpar6, Lpp, Lrp2, Lrp4, Lrp5, Lrrk1, Lrrk2, Ltbp1, Ltbp2, Ltbp3, Ltbr, Lyz1, Lyz2, Maff, Maml2, Man1c1, Man2b2, Manba, Map3k20, Mapkapk3, Matn3, Mavs, Mcam, Mcm2, Mdfic, Megf10, Mertk, Mest, Metrn, Mfrp, Mgst1, Mir335, Mki67, Mmp11, Mmp14, Mmp2, Mns1, Mob3b, Mpeg1, Mrps28, Msn, Msr1, Msrb3, Msx1, Msx1os, Mt1, Mt2, Mvp, Mxra8, Myh9, Myl12a, Myl6, Myl9, Myo10, Myo1f, Myof, Nacc2 (PMID 27029645)
- Nde1, Neat1, Nedd1, Nek6, Nek7, Nes, Nexn, Nfatc1, Nfe2l2, Nfkb2, Nherf1, Nid1, Nid2, Nipal4, Nnt, Notch1, Notch2, Notch3, Npvf, Nqo2, Nradd, Nrg1, Nt5dc2, Ntn4, Nuak2, Nudt12, Nwd1, Oaf, Odad1, Ogn, Osmr, Osr1, Otx2, P2rx7, P2ry2, Pabir2, Palld, Pals1, Pappa, Pard3b, Parp12, Parp14, Parp3, Parp4, Parp9, Parva, Pawr, Pbk, Pbxip1, Pcolce, Pdgfd, Pdgfrb, Pdk4, Pdlim1, Pdlim2, Pdlim5, Pdpn, Peg10, Perp, Pgghg, Pgm5, Phactr2, Phactr4, Phf19, Phlda3, Phldb2, Pi15, Piezo1, Plau, Plcb3, Plcd4, Plce1, Plek, Plekha2, Plekha7, Plekhf1, Plekhg2, Plekhg3, Plekhh2, Plekho2, Plin2, Plin3, Plod1, Plod2, Plscr2, Pltp, Plxnb2, Pm20d1, Pmaip1, Pmp22, Pnp, Pnpla7, Pofut3, Poglut3, Polk, Ppic, Ppp1r3b, Prdm16, Prdx6, Prdx6b, Prelp, Prkcd, Prnd, Prom1, Pros1, Prrg4, Prrx1, Prss23, Psrc1, Ptges, Ptpn13, Ptpn14, Ptpn21, Ptx3, Pxdc1, Rab32, Rab7b, Rasgrp3, Rassf4, Rassf8, Rbms2, Renbp, Rest, Retsat, Rhbdd1, Rhoc, Rhod, Rhog, Rhoj, Rigi, Rin1, Rnase4, Ror1, Rras, Rreb1, S100a11, S100a6, S1pr2, S1pr3, Scn5a, Sdc1, Sdc2, Sdc4, Selenop, Septin4, Septin8, Serpinb9b, Serpine1, Serpinf1, Serpinh1 (PMID 27029645)
- Sertad1, Sesn2, Sft2d2, Sgms2, Sh3tc1, Shc1, Shroom3, Six3os1, Slc10a3, Slc12a4, Slc12a7, Slc16a9, Slc1a6, Slc25a13, Slc25a24, Slc2a9, Slc37a2, Slc4a2, Slc50a1, Slc66a3, Slc7a2, Slco1a4, Slf2, Slfn5, Smad6, Smc4, Smpdl3b, Snx33, Sod3, Sorbs3, Sorl1, Sox8, Spag5, Sparc, Spata6, Spp1, Sqor, Ssc5d, Sspn, Stab1, Stard13, Stat6, Steap3, Stom, Ston1, Suclg2, Sulf1, Svep1, Svil, Swap70, Syde1, Sync, Syngr2, Sytl2, Tagln, Tagln2, Tanc1, Tap1, Tap2, Tbc1d2, Tcaf2, Tcf7, Tcf7l1, Tcirg1, Tcn2, Tead1, Tead2, Tead3, Tead4, Tent5b, Tep1, Tfcp2l1, Tfeb, Tgfb2, Tgfb3, Tgfbr2, Tgm2, Thbs1, Thbs2, Timp3, Tinagl1, Tirap, Tjp2, Tln1, Tlr13, Tlr2, Tlr4, Tmbim1, Tmem106a, Tmem123, Tmem37, Tmem98, Tmtc3, Tnc, Tnfaip8, Tnfrsf10b, Tnfrsf12a, Tnfrsf1a, Tnfrsf1b, Tns1, Tns3, Tor3a, Tpm2, Tpm4, Tpp1, Trabd2b, Trem2, Trim21, Trim25, Trim47, Trim56, Trp53inp1, Tspo, Ttf2, Ttyh2, Tubb6, Tuft1, Tyrobp, Uaca, Uap1l1, Ucp2, Ugt1a1, Ugt1a10, Ugt1a2, Ugt1a5, Ugt1a6a, Ugt1a6b, Ugt1a7c, Ugt1a9, Vamp3, Vamp8, Vangl1, Vasn, Vcl, Vgll3, Vim, Vsir, Vstm4, Vwa7, Wasf2, Wipf1, Wls, Wnk1, Wnt5b, Wwtr1, Yap1, Zbtb20, Zbtb7b, Zcchc24, Zfp185 (PMID 27029645)
- Zfp36, Zfp36l2, Zfp516, Zic2, Zic3 (PMID 27029645)

The compound results in decreased expression of mRNA:
- Ackr1, Adam11, Adora2a, Ankrd34a, Calb1, Ccl27a, Ccn3, Cdh7, Cdh9, Cntn6, Cntnap4, Col19a1, Crhbp, Dact2, Deaf1, Dhcr7, Dlx1, Dlx1as, Dlx6, Dpp10, Epha10, Fbxo9, Fgf10, Fxyd7, Gabrd, Gng7, Gpc5, Gpr6, Grik1, Grik3, Hk1os, Hkdc1, Hnmt, Hpca, Hs3st2, Hs3st5, Htr3a, Icam5, Ipcef1, Kcnc2, Kcnh3, Kcnt1, Kifc2, Kiss1r, Lmbr1l, Loricrin, Matk, Mgst3, Mvd, Mvk, Myo5b, Narf, Nsdhl, Nxph1, Nxph2, Nxph3, Pcdh11x, Pnoc, Ppfia4, Prkcg, Rab3b, Rasgrp2, Rgs11, Rian, Scube1, Sema4a, Sidt1, Slc17a7, Slc2a6, Slc6a7, Smim18, Sncb, Snhg11, Snx32, Spock3, Stard4, Tmem178, Tmem63c, Trpv6, Vamp1 (PMID 27029645)
- Acacb, Cebpa, Cpt1b, Fasn, Lpl, Pfkl, Pfkm, Pkm, Pparg, Slc2a4 (PMID 29127035)

Interactions in context:
- the compound binds to and results in increased activity of NR1I2 protein (PMID 33049310)
- the compound binds to and results in increased activity of PPARG protein (PMID 33049310)

Effects on cell and tissue processes:
- the compound results in increased negative regulation of hh target transcription factor activity, in NIH 3T3 Cells (PMID 30818834)
- the compound inhibits the reaction [Vitamin A results in increased positive regulation of retinoic acid receptor signaling pathway], in Embryo, Mammalian, Fibroblasts, Cell Line (PMID 30818834)
- the compound affects regulation of mitochondrial membrane potential, in 3T3-L1 Cells (PMID 29127035)

Compound: pyrachlostrobin (MeSH C513428)
